Schematic illustration showing that elevated histone lactylation facilitates ferroptosis resistance in EMs through the METTL3‐regulated HIF1A/HMOX1 signaling pathway
Elevated Histone Lactylation Mediates Ferroptosis Resistance in Endometriosis Through the METTL3‐Regulated HIF1A/HMOX1 Signaling Pathway. Zongwen Liang, et al. Adv Sci (Weinh). 2025 Aug;12(31). PMC12376633, F10

Schematic illustration showing that elevated histone lactylation facilitates ferroptosis resistance in EMs through the METTL3‐regulated HIF1A/HMOX1 signaling pathway. In addition, histone lactylation‐mediated ferroptosis resistance in EESCs promotes macrophage chemotaxis and M2 polarization, inhibits M1 polarization

Automatic matches of the figure's words to Homo sapiens gene names (unchecked): TLR4, HMGB1, HMOX1, HIF1A
